TAB1,MAP3K7 Complex

Organism: Homo sapiens

Subunits
TGF-beta-activated kinase 1 and MAP3K7-binding protein 1 (TAB1, UniProt Q15750). May be an important signaling intermediate between TGFB receptors and MAP3K7/TAK1. May play an important role in mammalian embryogenesis.
Mitogen-activated protein kinase kinase kinase 7 (MAP3K7, UniProt O43318), EC 2.7.11.25. Serine/threonine kinase which acts as an essential component of the MAP kinase signal transduction pathway. Plays an important role in the cascades of cellular responses evoked by changes in the environment. Mediates signal transduction of TRAF6, various cytokines including interleukin-1 (IL-1), transforming growth factor-beta (TGFB), TGFB-related factors like BMP2 and BMP4, toll-like receptors (TLR), tumor necrosis factor receptor CD40 and B-cell receptor (BCR). Ceramides are also able to activate MAP3K7/TAK1. Once activated, acts as an upstream activator of the MKK/JNK signal transduction cascade and the p38 MAPK signal transduction cascade through the phosphorylation and activation of several MAP kinase kinases like MAP2K1/MEK1, MAP2K3/MKK3, MAP2K6/MKK6 and MAP2K7/MKK7. These MAP2Ks in turn activate p38 MAPKs, c-jun N-terminal kinases (JNKs) and I-kappa-B kinase complex (IKK). Both p38 MAPK and JNK pathways control the transcription factors activator protein-1 (AP-1), while nuclear factor-kappa B is activated by IKK. MAP3K7 activates also IKBKB and MAPK8/JNK1 in response to TRAF6 signaling and mediates BMP2-induced apoptosis. In osmotic stress signaling, plays a major role in the activation of MAPK8/JNK1, but not that of NF-kappa-B. Promotes TRIM5 capsid-specific restriction activity.

Regulation
IL1R1,TRAF6,MYD88,P51617,IL1A Complex activates (+) TAB1,MAP3K7 Complex
TAB1,MAP3K7 Complex activates (+) CHUK,MAP3K14,MAP3K1 Complex